Possible Homo sapiens genes, matched automatically to the figure's text: RUNX3, NPTX1, CTNNB1, BTG1, MIR4295, PTPN14, GPC5, TP63, EGFR

Caption: Regulation of miR-4295 on biological behavior of cancer cells through a variety of pathway. miR-4295 exerts multiple effects on cancer cells through different target genes. miR-4295 promotes cell migration by inhibiting the expression of BTG1 and NPTX1. miR-4295 promotes cell invasion and EMT by inhibiting the expression of GPC5, NPTX1, TP63, and PTPN14, respectively. Furthermore, miR-4295 promotes cell cycle by inhibiting the expression of RUNX3 and BTG1, and promotes cell proliferation by inhibiting the expression of 5 genes (NPTX1, BTG1, RUNX3, GPC5, and PTPN14) and promoting the expression of CNKN1A. Moreover, miR-4295 can also inhibit apoptosis by inhibiting the expression of RUNX3 and LRIG1.
Paper: The paradoxical roles of miR-4295 in human cancer: Implications in pathogenesis and personalized medicine. Yin Li, et al. Genes Dis. 2022 May;9(3):638-647. PMC9243315, F3
Pathway figure: Paradoxical roles of miR-4295 in human cancer: Implications in pathogenesis and personalized medicine
